Reaction: ATP (MNXM3) + 1,2-Diisotetradecanoyl-sn-glycerol (MNXM7961) = ADP (MNXM40333) + 1,2-diisotetradecanoyl-sn-glycerol 3-phosphate (MNXM6583)
Not balanced or not checked.
Compounds:
- ATP (MNXM3; chebi:30616), C10H12N5O13P3, charge -4, SMILES NC1=NC=NC2=C1N=CN2[C@@H]1O[C@H](COP(=O)([O-])OP(=O)([O-])OP(=O)([O-])[O-])[C@@H](O)[C@H]1O
- 1,2-Diisotetradecanoyl-sn-glycerol (MNXM7961; seedM:cpd15703)
- ADP (MNXM40333; chebi:456216), C10H12N5O10P2, charge -3, SMILES NC1=NC=NC2=C1N=CN2[C@@H]1O[C@H](COP(=O)([O-])OP(=O)([O-])[O-])[C@@H](O)[C@H]1O
- 1,2-diisotetradecanoyl-sn-glycerol 3-phosphate (MNXM6583; seedM:cpd15679)

The same reaction in each source database:
- ModelSEED: ATP + 1,2-Diisotetradecanoyl-sn-glycerol = ADP + 1,2-diisotetradecanoyl-sn-glycerol 3-phosphate

Names: isotetradecanoyl-Diacylglycerol kinase; diacylglycerol kinase (ATP)
EC numbers: 2.7.1.107 (diacylglycerol kinase (ATP))
Source identifiers: ModelSEED rxn10255
MetaNetX MNXR136251
